MNXR202143: reaction in the MetaNetX namespace

Reaction: ITP + N-acetyl-D-glucosamine = IDP + N-acetyl-beta-D-glucosamine 6-phosphate + H(+)
Mass and charge balanced.
Compounds:
- ITP (MNXM1103428; chebi:61402), C10H11N4O14P3, charge -4, SMILES O=C1NC=NC2=C1N=CN2[C@@H]1O[C@H](COP(=O)([O-])OP(=O)([O-])OP(=O)([O-])[O-])[C@@H](O)[C@H]1O
- N-acetyl-D-glucosamine (MNXM1105935; chebi:506227), C8H15NO6, charge 0, SMILES CC(=O)N[C@H]1C(O)O[C@H](CO)[C@@H](O)[C@@H]1O
- IDP (MNXM1104559; chebi:58280), C10H11N4O11P2, charge -3, SMILES O=C1NC=NC2=C1N=CN2[C@@H]1O[C@H](COP(=O)([O-])OP(=O)([O-])[O-])[C@@H](O)[C@H]1O
- N-acetyl-beta-D-glucosamine 6-phosphate (MNXM1364174; chebi:58826), C8H14NO9P, charge -2, SMILES CC(=O)N[C@@H]1[C@@H](O)[C@H](O)[C@@H](COP(=O)([O-])[O-])O[C@H]1O
- H(+) (MNXM1; mnx:PROTON), H, charge 1, SMILES [H+]

The same reaction in each source database:
- Rhea 74655: ITP + N-acetyl-D-glucosamine = IDP + N-acetyl-D-glucosamine 6-phosphate + H(+)
